Target: cholesteryl ester transfer protein
Class: protein
Family: Lipid transfer/lipopolysaccharide binding proteins
Genes: human CETP

Ligands:
- DRL-17822 (inhibitor, inhibition; pIC50 6.0; human)
- MK-8262 (inhibitor, inhibition; pIC50 7.3; human; PMID 34375108)
- anacetrapib (inhibitor, inhibition; pIC50 7.8; human; PMID 21682257)
- dalcetrapib (inhibitor, inhibition; pIC50 5.4; human; PMID 29035537)
- evacetrapib (inhibitor, inhibition; pIC50 7.6; human; PMID 22497761)
- obicetrapib (inhibitor, inhibition; human; PMID 24628035)